glycyl-[peptidyl-carrier protein] (cpd42982) in ModelSEED biochemistry

Formed in:
- ATP + Glycine + holo-[peptidyl-carrier protein] <=> PPi + AMP + glycyl-[peptidyl-carrier protein] (rxn55108)
- glycyl-AMP + holo-[peptidyl-carrier protein] <=> AMP + H+ + glycyl-[peptidyl-carrier protein] (rxn55109)